Candidate Homo sapiens genes, from OCR of the figure and alias matching: CALR, ENG, RAD51, SIM2, GATA3

Caption: Model for SUMO proteins function in DSB repair. Following DSB, end resection is required for HR or Alt-NHEJ repair; otherwise, DNA ends are protected from minimal processing and C-NHEJ is employed to repair the damage. A, in the HDR pathway, SUMO1 (S1) stimulates the repair process by a non-covalent binding to SIM of RAD51 or other repair proteins. We model that the SUMO1-SIM interaction regulates RAD51 accretion on resected DSB ends. B and C, when SSA or Alt-NHEJ is utilized in response to a DSB, SUMO1 interacts non-covalently with an unknown repair factor (X or Y) via the SIM of the protein at sites of DSB to promote the subsequent repair events. D, in C-NHEJ, in which DNA ends are protected, SUMO1 and SUMO2/3 (S2/3) conjugation to an unknown target repair mediator (Z) is essential for efficient repair.
Paper: Small Ubiquitin-like Modifier (SUMO) Isoforms and Conjugation-independent Function in DNA Double-strand Break Repair Pathways. Yiheng Hu, et al. J Biol Chem. 2014 Aug 1;289(31):21289-21295. PMC4118090, FIGURE 4
Pathway figure: Model for SUMO proteins function in DSB repair
